Equation: a globoside Gb3Cer (d18:1(4E)) + H2O = a beta-D-Gal-(1->4)-beta-D-Glc-(1<->1)-Cer(d18:1(4E)) + D-galactose
Participants:
- a globoside Gb3Cer (d18:1(4E)) [α-D-galactosyl-(1→4)-β-D-galactosyl-(1→4)-β-D-glucosylceramide]: CHEBI:18313; formula C37H66NO18R, charge 0; SMILES *C(=O)N[C@@H](CO[C@@H]1O[C@H](CO)[C@@H](O[C@@H]2O[C@H](CO)[C@H](O[C@H]3O[C@H](CO)[C@H](O)[C@H](O)[C@H]3O)[C@H](O)[C@H]2O)[C@H](O)[C@H]1O)[C@H](O)/C=C/CCCCCCCCCCCCC
- H2O [water]: CHEBI:15377; formula H2O, charge 0; SMILES O
- a beta-D-Gal-(1->4)-beta-D-Glc-(1<->1)-Cer(d18:1(4E)) [β-D-galactosyl-(1→4)-β-D-glucosyl-(1↔1)-N-acylsphingosine]: CHEBI:17950; formula C31H56NO13R, charge 0; SMILES *C(=O)N[C@@H](CO[C@@H]1O[C@H](CO)[C@@H](O[C@@H]2O[C@H](CO)[C@H](O)[C@H](O)[C@H]2O)[C@H](O)[C@H]1O)[C@H](O)/C=C/CCCCCCCCCCCCC
- D-galactose [D-galactopyranose]: CHEBI:4139; formula C6H12O6, charge 0; SMILES OC[C@H]1OC(O)[C@H](O)[C@@H](O)[C@H]1O
Reaction SMILES (left to right): *C(=O)N[C@@H](CO[C@@H]1O[C@H](CO)[C@@H](O[C@@H]2O[C@H](CO)[C@H](O[C@H]3O[C@H](CO)[C@H](O)[C@H](O)[C@H]3O)[C@H](O)[C@H]2O)[C@H](O)[C@H]1O)[C@H](O)/C=C/CCCCCCCCCCCCC.[H]O[H]>>*C(=O)N[C@@H](CO[C@@H]1O[C@H](CO)[C@@H](O[C@@H]2O[C@H](CO)[C@H](O)[C@H](O)[C@H]2O)[C@H](O)[C@H]1O)[C@H](O)/C=C/CCCCCCCCCCCCC.OC[C@H]1OC(O)[C@H](O)[C@@H](O)[C@H]1O
Status: approved, chemically balanced.
Specific form of: a globoside Gb3Cer + H2O = a beta-D-galactosyl-(1->4)-beta-D-glucosyl-(1<->1)-ceramide + D-galactose (RHEA:48020)

Enzymes curated in Swiss-Prot (2 proteins, 2 organisms):
- Homo sapiens (Human): GLA (P06280; physiological direction left-to-right; experimental; PMID:10838196, PMID:8804427)
- Mus musculus (Mouse): Gla (P51569; physiological direction left-to-right; by similarity)

Literature: PMID:6020428, PMID:11946769

Enzyme classification: EC 3.2.1.22, alpha-galactosidase
Gene Ontology function: GO:0004557 alpha-galactosidase activity
Cross-references: MetaCyc 3.2.1.47-RXN; KEGG R03618; KEGG R05961
Rhea entry RHEA:21112.
